UDP-N-acetyl-alpha-D-glucosamine biosynthesis in Caulobacter vibrioides (strain ATCC 19089 / CIP 103742 / CB 15) (Caulobacter crescentus)

Class: Nucleotide-sugar biosynthesis

Sub-pathway: N-acetyl-alpha-D-glucosamine 1-phosphate from alpha-D-glucosamine 6-phosphate (route II)
Step 2 of 2: Bifunctional protein GlmU, gene glmU (CC_2304), UniProt Q9A5Z3, EC 2.7.7.23, 2.3.1.157
  alpha-D-glucosamine 1-phosphate + acetyl-CoA = N-acetyl-alpha-D-glucosamine 1-phosphate + CoA + H(+) [RHEA:13725]
  N-acetyl-alpha-D-glucosamine 1-phosphate + UTP + H(+) = UDP-N-acetyl-alpha-D-glucosamine + diphosphate [RHEA:13509]
  Cofactors: Mg(2+)
  Location: Cytoplasm
  Evidence for the pathway: by sequence model

Sub-pathway: UDP-N-acetyl-alpha-D-glucosamine from N-acetyl-alpha-D-glucosamine 1-phosphate
Step 1 of 1: Bifunctional protein GlmU, gene glmU (CC_2304), UniProt Q9A5Z3, EC 2.7.7.23, 2.3.1.157
  alpha-D-glucosamine 1-phosphate + acetyl-CoA = N-acetyl-alpha-D-glucosamine 1-phosphate + CoA + H(+) [RHEA:13725]
  N-acetyl-alpha-D-glucosamine 1-phosphate + UTP + H(+) = UDP-N-acetyl-alpha-D-glucosamine + diphosphate [RHEA:13509]
  Cofactors: Mg(2+)
  Location: Cytoplasm
  Evidence for the pathway: by sequence model
